tetradecan-1-ol + NADP(+) = tetradecanal + NADPH + H(+)
Rhea reaction RHEA:59456

Left side:
- tetradecan-1-ol: CHEBI:77417; formula C14H30O, charge 0; SMILES CCCCCCCCCCCCCCO
- NADP(+) [NADP(3−)]: CHEBI:58349; formula C21H25N7O17P3, charge -3; SMILES NC(=O)c1ccc[n+]([C@@H]2O[C@H](COP(=O)([O-])OP(=O)([O-])OC[C@H]3O[C@@H](n4cnc5c(N)ncnc54)[C@H](OP(=O)([O-])[O-])[C@@H]3O)[C@@H](O)[C@H]2O)c1
Right side:
- tetradecanal: CHEBI:84067; formula C14H28O, charge 0; SMILES CCCCCCCCCCCCCC=O
- NADPH [NADPH(4−)]: CHEBI:57783; formula C21H26N7O17P3, charge -4; SMILES NC(=O)C1=CN([C@@H]2O[C@H](COP(=O)([O-])OP(=O)([O-])OC[C@H]3O[C@@H](n4cnc5c(N)ncnc54)[C@H](OP(=O)([O-])[O-])[C@@H]3O)[C@@H](O)[C@H]2O)C=CC1
- H(+) [hydron]: CHEBI:15378; formula H, charge 1; SMILES [H+]
Reaction SMILES (left to right): CCCCCCCCCCCCCCO.NC(=O)C1=CC=C[N+]([C@@H]2O[C@H](COP(=O)([O-])OP(=O)([O-])OC[C@H]3O[C@@H](N4C=NC5=C4N=CN=C5N)[C@H](OP(=O)([O-])[O-])[C@@H]3O)[C@@H](O)[C@H]2O)=C1>>[H]C(=O)CCCCCCCCCCCCC.NC(=O)C1=CN([C@@H]2O[C@H](COP(=O)([O-])OP(=O)([O-])OC[C@H]3O[C@@H](N4C=NC5=C4N=CN=C5N)[C@H](OP(=O)([O-])[O-])[C@@H]3O)[C@@H](O)[C@H]2O)C=CC1.[H+]
Status: approved, chemically balanced.
Gene Ontology function: GO:0008106 alcohol dehydrogenase (NADP+) activity
Specific form of: a long-chain primary fatty alcohol + NADP(+) = a long-chain fatty aldehyde + NADPH + H(+) (RHEA:59452)

Literature: PMID:27134112
